MNXR169239: [phosphatase 2A protein]-leucine-carboxy methyltransferase

Reaction: [phosphatase 2A protein]-C-terminal L-leucine (MNXM1090423) + S-adenosyl-L-methionine (MNXM1363767) = [phosphatase 2A protein]-C-terminal L-leucine methyl ester (MNXM1090424) + S-adenosyl-L-homocysteine (MNXM1102167)
Not balanced or not checked.
Compounds:
- [phosphatase 2A protein]-C-terminal L-leucine (MNXM1090423; rheaG:12134)
- S-adenosyl-L-methionine (MNXM1363767; chebi:59789), C15H23N6O5S, charge 1, SMILES C[S+](CC[C@H]([NH3+])C(=O)[O-])C[C@H]1O[C@@H](N2C=NC3=C2N=CN=C3N)[C@H](O)[C@@H]1O
- [phosphatase 2A protein]-C-terminal L-leucine methyl ester (MNXM1090424; rheaG:12135)
- S-adenosyl-L-homocysteine (MNXM1102167; chebi:57856), C14H20N6O5S, charge 0, SMILES NC1=NC=NC2=C1N=CN2[C@@H]1O[C@H](CSCC[C@H]([NH3+])C(=O)[O-])[C@@H](O)[C@H]1O
EC numbers: 2.1.1.233 ([phosphatase 2A protein]-leucine-carboxy methyltransferase)

The same reaction in each source database:
- Rhea 48544: [phosphatase 2A protein]-C-terminal L-leucine + S-adenosyl-L-methionine = [phosphatase 2A protein]-C-terminal L-leucine methyl ester + S-adenosyl-L-homocysteine
